4-(4-(2,4-dioxothiazolidin-5-ylidenemethyl)-2-methoxyphenoxy)-3-trifluoromethylbenzonitrile
Homo sapiens, Comparative Toxicogenomics Database, MeSH C575631

Interactions in context:
- 4-(4-(2,4-dioxothiazolidin-5-ylidenemethyl)-2-methoxyphenoxy)-3-trifluoromethylbenzonitrile binds to and results in decreased activity of ESRRA protein (PMID 21218783)
